Pathway: Calvin cycle
Organism: Arabidopsis thaliana (Mouse-ear cress)

Class: Carbohydrate biosynthesis

Member: Phosphoribulokinase, chloroplastic, gene At1g32060, UniProt P25697, EC 2.7.1.19
  D-ribulose 5-phosphate + ATP = D-ribulose 1,5-bisphosphate + ADP + H(+) [RHEA:19365]
  Regulation: Light regulated via thioredoxin by reversible oxidation/reduction of sulfhydryl/disulfide groups.
  Location: Plastid, chloroplast
Member: Phosphoglycerate kinase 2, chloroplastic, gene At1g56190, UniProt P50318, EC 2.7.2.3
  (2R)-3-phosphoglycerate + ATP = (2R)-3-phospho-glyceroyl phosphate + ADP [RHEA:14801]
  Cofactors: Mg(2+)
  Location: Plastid, chloroplast
Member: Sedoheptulose-1,7-bisphosphatase, chloroplastic, gene At3g55800, UniProt P46283, EC 3.1.3.37
  D-sedoheptulose 1,7-bisphosphate + H2O = D-sedoheptulose 7-phosphate + phosphate [RHEA:17461]
  Cofactors: Mg(2+)
  Regulation: In continuous light, by inorganic phosphate, sed7P, glycerate and ribulose 1,5-bisphosphate.
  Location: Plastid, chloroplast
Member: Fructose-1,6-bisphosphatase 1, chloroplastic, gene CFBP1 (At3g54050), UniProt P25851, EC 3.1.3.11
  beta-D-fructose 1,6-bisphosphate + H2O = beta-D-fructose 6-phosphate + phosphate [RHEA:11064]
  Cofactors: Mg(2+)
  Location: Plastid, chloroplast stroma
  Function: Catalyzes the irreversible reaction from fructose-1,6-bisphosphate to fructose-6-phosphate and inorganic phosphate, to regenerate the primary CO(2) acceptor molecule, ribulose-1,5-bisphosphate (Probable). Involved in the regulation of photosynthetic electron flow and sucrose synthesis (PubMed:15448173, PubMed:20081115). Its activity is critical for normal plant development and important for the regulation of a wide range of metabolic processes (PubMed:25743161).
  Evidence for the pathway: curator inference
Member: Glyceraldehyde-3-phosphate dehydrogenase GAPA1, chloroplastic, gene GAPA1 (At3g26650), UniProt P25856, EC 1.2.1.13
  D-glyceraldehyde 3-phosphate + phosphate + NADP(+) = (2R)-3-phospho-glyceroyl phosphate + NADPH + H(+) [RHEA:10296]
  Location: Plastid, chloroplast membrane; Peripheral membrane protein. Plastid, chloroplast stroma
  Function: Involved in the photosynthetic reductive pentose phosphate pathway (Calvin-Benson cycle). Catalyzes the reduction of 1,3-diphosphoglycerate by NADPH (By similarity).
Member: Glyceraldehyde-3-phosphate dehydrogenase GAPA2, chloroplastic, gene GAPA2 (At1g12900), UniProt Q9LPW0, EC 1.2.1.13
  D-glyceraldehyde 3-phosphate + phosphate + NADP(+) = (2R)-3-phospho-glyceroyl phosphate + NADPH + H(+) [RHEA:10296]
  Location: Plastid, chloroplast stroma
Member: Glyceraldehyde-3-phosphate dehydrogenase GAPB, chloroplastic, gene GAPB (At1g42970), UniProt P25857, EC 1.2.1.13
  D-glyceraldehyde 3-phosphate + phosphate + NADP(+) = (2R)-3-phospho-glyceroyl phosphate + NADPH + H(+) [RHEA:10296]
  Location: Plastid, chloroplast membrane; Peripheral membrane protein. Plastid, chloroplast stroma
  Function: Involved in the photosynthetic reductive pentose phosphate pathway (Calvin-Benson cycle). Catalyzes the reduction of 1,3-diphosphoglycerate by NADPH (By similarity).
Member: Phosphoglycerate kinase 1, chloroplastic, gene PGK1 (At3g12780), UniProt Q9LD57, EC 2.7.2.3
  (2R)-3-phosphoglycerate + ATP = (2R)-3-phospho-glyceroyl phosphate + ADP [RHEA:14801]
  Cofactors: Mg(2+)
  Location: Plastid, chloroplast
  Function: May trigger the phosphorylation of FTSZ2-1 and FTSZ2-2.
  Evidence for the pathway: curator inference
Member: Ribulose-5-phosphate-3-epimerase, chloroplastic, gene RPE (At5g61410), UniProt Q9SAU2, EC 5.1.3.1
  D-ribulose 5-phosphate = D-xylulose 5-phosphate [RHEA:13677]
  Cofactors: Co(2+), Fe(2+), Mn(2+), Zn(2+)
  Location: Plastid, chloroplast thylakoid membrane
  Evidence for the pathway: by similarity
Member: Triosephosphate isomerase, chloroplastic, gene TIM (At2g21170), UniProt Q9SKP6, EC 5.3.1.1
  D-glyceraldehyde 3-phosphate = dihydroxyacetone phosphate [RHEA:18585]
  Location: Plastid, chloroplast
Member: Transketolase-1, chloroplastic, gene TKL-1 (At3g60750), UniProt Q8RWV0, EC 2.2.1.1
  D-sedoheptulose 7-phosphate + D-glyceraldehyde 3-phosphate = aldehydo-D-ribose 5-phosphate + D-xylulose 5-phosphate [RHEA:10508]
  Cofactors: Mg(2+), Ca(2+), Mn(2+), Co(2+), thiamine diphosphate
  Location: Plastid, chloroplast stroma
Member: Transketolase-2, chloroplastic, gene TKL-2 (At2g45290), UniProt F4IW47, EC 2.2.1.1
  D-sedoheptulose 7-phosphate + D-glyceraldehyde 3-phosphate = aldehydo-D-ribose 5-phosphate + D-xylulose 5-phosphate [RHEA:10508]
  Cofactors: Mg(2+), Ca(2+), Mn(2+), Co(2+), thiamine diphosphate
  Location: Plastid, chloroplast thylakoid membrane. Plastid, chloroplast stroma
